Organism: Enterococcus faecalis (strain ATCC 700802 / V583)

Sub-pathway: (S)-tetrahydrodipicolinate from L-aspartate
Step 3 of 4: 4-hydroxy-tetrahydrodipicolinate synthase, gene dapA (EF_1184), UniProt Q836D1, EC 4.3.3.7
  L-aspartate 4-semialdehyde + pyruvate = (2S,4S)-4-hydroxy-2,3,4,5-tetrahydrodipicolinate + H2O + H(+) [RHEA:34171]
  Location: Cytoplasm
  Function: Catalyzes the condensation of (S)-aspartate-beta-semialdehyde [(S)-ASA] and pyruvate to 4-hydroxy-tetrahydrodipicolinate (HTPA).
  Evidence for the pathway: by sequence model
Step 4 of 4: 4-hydroxy-tetrahydrodipicolinate reductase, gene dapB (EF_1557), UniProt Q834S6, EC 1.17.1.8
  (S)-2,3,4,5-tetrahydrodipicolinate + NAD(+) + H2O = (2S,4S)-4-hydroxy-2,3,4,5-tetrahydrodipicolinate + NADH + H(+) [RHEA:35323]
  (S)-2,3,4,5-tetrahydrodipicolinate + NADP(+) + H2O = (2S,4S)-4-hydroxy-2,3,4,5-tetrahydrodipicolinate + NADPH + H(+) [RHEA:35331]
  Location: Cytoplasm
  Evidence for the pathway: by sequence model

Sub-pathway: LL-2,6-diaminopimelate from (S)-tetrahydrodipicolinate (acetylase route)
Step 1 of 3: 2,3,4,5-tetrahydropyridine-2,6-dicarboxylate N-acetyltransferase, gene dapH (EF_1133), UniProt Q836H8, EC 2.3.1.89
  (S)-2,3,4,5-tetrahydrodipicolinate + acetyl-CoA + H2O = L-2-acetamido-6-oxoheptanedioate + CoA [RHEA:13085]
  Evidence for the pathway: by sequence model
Step 3 of 3: N-acetyldiaminopimelate deacetylase, gene EF_1134, UniProt Q836H7, EC 3.5.1.47
  N-acetyl-(2S,6S)-2,6-diaminopimelate + H2O = (2S,6S)-2,6-diaminopimelate + acetate [RHEA:20405]
  Function: Catalyzes the conversion of N-acetyl-diaminopimelate to diaminopimelate and acetate.
  Evidence for the pathway: by sequence model

Sub-pathway: DL-2,6-diaminopimelate from LL-2,6-diaminopimelate
Step 1 of 1: Diaminopimelate epimerase, gene dapF (EF_0464), UniProt Q838I3, EC 5.1.1.7
  (2S,6S)-2,6-diaminopimelate = meso-2,6-diaminopimelate [RHEA:15393]
  Location: Cytoplasm
  Function: Catalyzes the stereoinversion of LL-2,6-diaminopimelate (L,L-DAP) to meso-diaminopimelate (meso-DAP), a precursor of L-lysine and an essential component of the bacterial peptidoglycan.
  Evidence for the pathway: by sequence model

Pathway: L-lysine biosynthesis via DAP pathway (amino-acid biosynthesis) in Enterococcus faecalis (strain ATCC 700802 / V583).
